Neuregulin 1 - erbB4 pathway in schizophrenia: From genes to an interactome
Neuregulin 1 - erbB4 pathway in schizophrenia: From genes to an interactome. Anamika Banerjee, et al. Brain Res Bull. ;83(3-4):132-139. PMC5050041, Figure 1

Several candidate susceptibility genes converge on NMDAR complexes either in ligand mediated mechanisms (pre-receptor) or in post-receptor protein interactions. Dysbindin 1 modulates glutamate release, DAAO and G72 regulate D-serine and thus alter NMDAR activation. These dysregulations originating from ligand mediated processes will lead to altered associations between NMDARs and their signaling partners; PLCγ nNOS and PKC and others. Note that associations of NMDAR1 with PLCγ, nNOS and CAMKII were found to be decreased in the postmortem brains of schizophrenia patients (see downward arrows). ErbB4, DISC1 and dysbindin 1 could also directly impact on protein associations in the NMDAR complexes; ErbB4 via PSD-95, DISC1 via AKAP9 or Actinin and dysbindin 1 via sec8. Thus, alterations in the susceptibility genes and their pathways, via ligand mediated or post-receptor mechanisms, can converge on protein associations within the NMDAR complexes. It is of note that there are numerous potential protein-protein interactions in NMDAR complexes that might be associated with various psychiatric illnesses []. This diagram represents a permutation of numerous possible arrangements.

Possible Homo sapiens genes, matched automatically to the figure's text: NRG1, GRB2, DISC1, DTNBP1, PSD, RGS4, AKAP9, FYN, SRC
